Relations of Homo sapiens NOS2 in HumanCyc, through Pathway Commons
Pathway Commons derived these pairs by rule from the database's reactions. Any PMIDs belong to those reactions, and may not test the pair.

NOS2 catalyses a step that follows the step catalysed by ADPRH [PMID 7692964, 8910438]; SLC3A2 [PMID 7692964, 8910438]; SLC7A5 [PMID 7692964, 8910438]; SLC7A6 [PMID 7692964, 8910438].